Acetylcysteine (part 18 of 23)
Homo sapiens, Comparative Toxicogenomics Database, MeSH D000111

- [[Acetylcysteine results in increased negative regulation of monooxygenase activity] which results in decreased oxidation of Mephenytoin] which results in decreased chemical synthesis of 4-hydroxymephenytoin, in Microsomes, Liver (PMID 28726718)
- [Acetylcysteine results in increased negative regulation of monooxygenase activity] which results in decreased oxidation of Midazolam, in Microsomes, Liver (PMID 28726718)
- [[Acetylcysteine results in increased negative regulation of monooxygenase activity] which results in decreased oxidation of Midazolam] which results in decreased chemical synthesis of 1-hydroxymethylmidazolam, in Microsomes, Liver (PMID 28726718)
- [Acetylcysteine results in increased negative regulation of monooxygenase activity] which results in decreased oxidation of Tacrine, in Microsomes, Liver (PMID 28726718)
- [[Acetylcysteine results in increased negative regulation of monooxygenase activity] which results in decreased oxidation of Tacrine] which results in decreased chemical synthesis of velnacrine, in Microsomes, Liver (PMID 28726718)
- [Acetylcysteine results in increased negative regulation of monooxygenase activity] which results in decreased oxidation of Testosterone, in Microsomes, Liver (PMID 28726718)
- [[Acetylcysteine results in increased negative regulation of monooxygenase activity] which results in decreased oxidation of Testosterone] which results in decreased chemical synthesis of 6 beta-hydroxytestosterone, in Microsomes, Liver (PMID 28726718)
- Acetylcysteine inhibits the reaction [[Verapamil co-treated with gambogic acid] affects negative regulation of proteasomal protein catabolic process], in Hep G2 Cells (PMID 24373880)
- Acetylcysteine inhibits the reaction [[Verapamil co-treated with gambogic acid] affects negative regulation of proteasomal protein catabolic process], in K562 Cells (PMID 24373880)
- Acetylcysteine inhibits the reaction [butylphen results in increased negative regulation of protein import into nucleus], in Keratinocytes, Cells, Cultured (PMID 28836394)
- Acetylcysteine inhibits the reaction [[butylphen results in increased negative regulation of protein import into nucleus] which affects the localization of NFE2L2 protein], in Keratinocytes, Cells, Cultured (PMID 28836394)
- Acetylcysteine inhibits the reaction [hydroquinone results in increased negative regulation of protein import into nucleus], in Keratinocytes, Cells, Cultured (PMID 28836394)
- Acetylcysteine inhibits the reaction [[hydroquinone results in increased negative regulation of protein import into nucleus] which affects the localization of NFE2L2 protein], in Keratinocytes, Cells, Cultured (PMID 28836394)
- Acetylcysteine promotes the reaction [PIK3R1 protein modified form inhibits the reaction [butylphen results in increased negative regulation of protein import into nucleus]], in Keratinocytes, Cells, Cultured (PMID 28836394)
- Acetylcysteine promotes the reaction [PIK3R1 protein modified form inhibits the reaction [[butylphen results in increased negative regulation of protein import into nucleus] which affects the localization of NFE2L2 protein]], in Keratinocytes, Cells, Cultured (PMID 28836394)
- Acetylcysteine promotes the reaction [PIK3R1 protein modified form inhibits the reaction [hydroquinone results in increased negative regulation of protein import into nucleus]], in Keratinocytes, Cells, Cultured (PMID 28836394)
- Acetylcysteine promotes the reaction [PIK3R1 protein modified form inhibits the reaction [[hydroquinone results in increased negative regulation of protein import into nucleus] which affects the localization of NFE2L2 protein]], in Keratinocytes, Cells, Cultured (PMID 28836394)
- [Acetylcysteine co-treated with Colforsin] results in increased negative regulation of reactive oxygen species biosynthetic process, in Trophoblasts, Cell Line (PMID 37544576)
- Acetylcysteine inhibits the reaction [Acetaminophen results in increased negative regulation of superoxide dismutase activity], in Hep G2 Cells (PMID 26801986)
- Acetylcysteine inhibits the reaction [Doxorubicin results in increased negative regulation of superoxide dismutase activity], in Human Umbilical Vein Endothelial Cells (PMID 31066085)
- [Acetylcysteine results in decreased abundance of Reactive Oxygen Species] inhibits the reaction [Particulate Matter results in increased negative regulation of superoxide dismutase activity], in Nasal Septum, Epithelium, Cell Line, Tumor (PMID 27246665)
- Acetylcysteine inhibits the reaction [cypermethrin results in increased negative regulation of wound healing], in Placenta, Chorionic Villi, Trophoblasts, Cell Line (PMID 38582279)
- Acetylcysteine inhibits the reaction [[sodium arsenite results in increased abundance of arsenite] which results in decreased neuron differentiation], in Neural Stem Cells (PMID 31272005)
- Acetylcysteine results in decreased neuron differentiation, in Neural Stem Cells (PMID 31272005)
- Acetylcysteine inhibits the reaction [Acrylamide results in increased neuron intrinsic apoptotic signaling pathway in response to endoplasmic reticulum stress], in Neural Stem Cells, Cell Line, Tumor (PMID 27634458)
- Acetylcysteine inhibits the reaction [Particulate Matter affects neuron projection extension], in Neurons, Cell Line, Tumor (PMID 28153600)
- Acetylcysteine inhibits the reaction [Aldrin results in decreased nitric oxide biosynthetic process], in Human Umbilical Vein Endothelial Cells, Cells, Cultured (PMID 28273962)
- Acetylcysteine inhibits the reaction [alpha-hexachlorocyclohexane results in decreased nitric oxide biosynthetic process], in Human Umbilical Vein Endothelial Cells, Cells, Cultured (PMID 28273962)
- Acetylcysteine inhibits the reaction [cypermethrin results in increased nitric oxide biosynthetic process], in Neural Crest, Cell Line, Tumor (PMID 27704156)
- Acetylcysteine inhibits the reaction [Endosulfan results in decreased nitric oxide biosynthetic process], in Human Umbilical Vein Endothelial Cells, Cells, Cultured (PMID 28273962)
- Acetylcysteine inhibits the reaction [sibutramine results in increased nitric oxide biosynthetic process], in Aorta, Endothelial Cells (PMID 27838152)
- Acetylcysteine inhibits the reaction [[aminomethylphosphonic acid (AMPA) affects nitric oxide metabolic process] which results in increased abundance of Nitric Oxide], in Neurons, Cell Line, Tumor (PMID 31874349)
- Acetylcysteine inhibits the reaction [[Glyphosate affects nitric oxide metabolic process] which results in increased abundance of Nitric Oxide], in Neurons, Cell Line, Tumor (PMID 31874349)
- Acetylcysteine inhibits the reaction [[Oxygen deficiency affects nitric oxide metabolic process] which results in increased abundance of Nitric Oxide], in Human Umbilical Vein Endothelial Cells (PMID 26906511)
- Acetylcysteine inhibits the reaction [[sodium arsenite results in increased abundance of arsenite] which results in decreased oligodendrocyte differentiation], in Neural Stem Cells (PMID 31272005)
- Acetylcysteine results in decreased oligodendrocyte differentiation, in Neural Stem Cells (PMID 31272005)
- Acetylcysteine inhibits the reaction [Hydrogen Peroxide affects organelle inheritance], in HeLa Cells (PMID 28343997)
- Acetylcysteine inhibits the reaction [KRAS protein affects organelle inheritance], in HeLa Cells (PMID 28343997)
- Acetylcysteine inhibits the reaction [2,2'-azobis(2-amidinopropane) results in increased oxidative stress-induced premature senescence], in Skin, Melanocytes, Cell Line, Tumor (PMID 30555576)
- Acetylcysteine inhibits the reaction [[2,2'-azobis(2-amidinopropane) results in increased oxidative stress-induced premature senescence] which results in increased expression of GLB1 protein], in Skin, Melanocytes, Cell Line, Tumor (PMID 30555576)
- Acetylcysteine inhibits the reaction [[2,2'-azobis(2-amidinopropane) results in increased oxidative stress-induced premature senescence] which results in increased siRNA-independent facultative heterochromatin formation], in Skin, Melanocytes, Cell Line, Tumor (PMID 30555576)
- Acetylcysteine inhibits the reaction [Docosahexaenoic Acids results in increased peptidase activator activity involved in apoptotic process], in Lung, Epithelial Cells, Cell Line, Tumor (PMID 26381084)
- Acetylcysteine inhibits the reaction [Eicosapentaenoic Acid results in increased peptidase activator activity involved in apoptotic process], in Lung, Epithelial Cells, Cell Line, Tumor (PMID 26381084)
- Acetylcysteine inhibits the reaction [4-amino-4'-hydroxylaminodiphenylsulfone results in increased phosphatidylserine exposure on blood platelet], in Erythrocytes (PMID 31428780)
- Acetylcysteine inhibits the reaction [xanthohumol affects plasma membrane organization], in HL-60 Cells (PMID 31629901)
- Acetylcysteine inhibits the reaction [Silver results in increased positive regulation of actin filament depolymerization], in Lung, Cell Line, Tumor (PMID 28499611)
- Acetylcysteine inhibits the reaction [[Reactive Oxygen Species results in decreased positive regulation of T cell receptor signaling pathway] which results in decreased positive regulation of activated T cell proliferation], in T-Lymphocytes, Cells, Cultured (PMID 11916964)
- Acetylcysteine inhibits the reaction [anacetrapib results in increased positive regulation of aldosterone biosynthetic process], in Adipocytes, Cell Line (PMID 25617244)
- Acetylcysteine inhibits the reaction [dalcetrapib results in increased positive regulation of aldosterone biosynthetic process], in Adipocytes, Cell Line (PMID 25617244)
- Acetylcysteine inhibits the reaction [torcetrapib results in increased positive regulation of aldosterone biosynthetic process], in Adipocytes, Cell Line (PMID 25617244)
- Acetylcysteine inhibits the reaction [Biological Products results in increased positive regulation of apoptotic DNA fragmentation], in Mammary Glands, Human, Cell Line, Tumor (PMID 28219700)
- Acetylcysteine inhibits the reaction [[eprenetapopt co-treated with phenanthridone] results in increased positive regulation of apoptotic DNA fragmentation], in Mouth, Cell Line, Tumor (PMID 29416738)
- 4-phenylbutyric acid promotes the reaction [Acetylcysteine inhibits the reaction [tris(1,3-dichloro-2-propyl)phosphate results in increased positive regulation of apoptotic process]], in Neural Stem Cells, Cell Line, Tumor (PMID 27816613)
- Acetylcysteine inhibits the reaction [1-Methyl-4-phenylpyridinium results in increased positive regulation of apoptotic process], in Bone Marrow, Cell Line, Tumor (PMID 35810264)
- Acetylcysteine inhibits the reaction [1-Methyl-4-phenylpyridinium results in increased positive regulation of apoptotic process], in Brain, Neurons (PMID 35810264)
- Acetylcysteine inhibits the reaction [2',4'-dihydroxy-6'-methoxy-3',5'-dimethylchalcone results in increased positive regulation of apoptotic process], in MDA-MB-231 Cells (PMID 38521250)
- Acetylcysteine inhibits the reaction [2,5-diaziridinyl-3-(hydroxymethyl)-6-methyl-1,4-benzoquinone analog results in increased positive regulation of apoptotic process], in Lung, Cell Line, Tumor (PMID 26630137)
- Acetylcysteine inhibits the reaction [2-aminodiphenyl results in increased positive regulation of apoptotic process], in Hep G2 Cells (PMID 23836369)
- Acetylcysteine inhibits the reaction [4-imino-1,3-diazabicyclo(3.1.0)hexan-2-one results in increased positive regulation of apoptotic process], in Tumor Cells, Cultured (PMID 10930529)
- Acetylcysteine inhibits the reaction [Amsacrine results in increased positive regulation of apoptotic process], in K562 Cells (PMID 37451322)
- Acetylcysteine inhibits the reaction [Arsenic Trioxide results in increased positive regulation of apoptotic process], in Cell Line, Tumor (PMID 21327864)
- Acetylcysteine inhibits the reaction [Arsenic Trioxide results in increased positive regulation of apoptotic process], in Liver, Hep G2 Cells (PMID 32017938)
- Acetylcysteine inhibits the reaction [Atovaquone results in increased positive regulation of apoptotic process], in Kidney, Epithelial Cells, Cell Line, Tumor (PMID 30004155)
- Acetylcysteine inhibits the reaction [[Benzo(a)pyrene co-treated with Calcitriol] results in increased positive regulation of apoptotic process], in THP-1 Cells (PMID 29524502)
- Acetylcysteine inhibits the reaction [bisphenol A results in increased positive regulation of apoptotic process], in Granulosa Cells (PMID 33039870)
- Acetylcysteine inhibits the reaction [Copper Sulfate promotes the reaction [Disulfiram results in increased positive regulation of apoptotic process]], in Prostate, Cell Line, Tumor (PMID 25320179)
- Acetylcysteine inhibits the reaction [CP-673,451 results in increased positive regulation of apoptotic process], in A549 Cells (PMID 29857117)
- Acetylcysteine inhibits the reaction [dendrophenol results in increased positive regulation of apoptotic process], in Skin, Epithelial Cells, Cell Line, Tumor (PMID 32229109)
- Acetylcysteine inhibits the reaction [Dichloroacetic Acid promotes the reaction [phenylarsonous acid analog results in increased positive regulation of apoptotic process]], in Mammary Glands, Human, Cell Line, Tumor (PMID 25482950)
- Acetylcysteine inhibits the reaction [Disulfiram results in increased positive regulation of apoptotic process], in Prostate, Cell Line, Tumor (PMID 25320179)
- Acetylcysteine inhibits the reaction [Doxorubicin results in increased positive regulation of apoptotic process], in Human Umbilical Vein Endothelial Cells (PMID 31066085)
- Acetylcysteine inhibits the reaction [enzacamene results in increased positive regulation of apoptotic process], in Trophoblasts, Cell Line, Transformed (PMID 30597193)
- Acetylcysteine inhibits the reaction [flutriafol results in increased positive regulation of apoptotic process], in Hep G2 Cells (PMID 34200939)
- Acetylcysteine inhibits the reaction [Geraniin results in increased positive regulation of apoptotic process], in MCF-7 Cells (PMID 27097871)
- Acetylcysteine inhibits the reaction [glabridin results in increased positive regulation of apoptotic process], in Prostate, Cell Line, Tumor (PMID 36029289)
- Acetylcysteine inhibits the reaction [Glyphosate results in increased positive regulation of apoptotic process], in Kidney Tubules, Proximal, Cell Line (PMID 30907447)
- Acetylcysteine inhibits the reaction [hesperetin results in increased positive regulation of apoptotic process], in MCF-7 Cells, MDA-MB-231 Cells (PMID 37487865)
- Acetylcysteine inhibits the reaction [Hydrogen Peroxide results in increased positive regulation of apoptotic process], in Macrophages, Cells, Cultured (PMID 9535218)
- Acetylcysteine inhibits the reaction [isoalantolactone results in increased positive regulation of apoptotic process], in Esophagus, Epithelial Cells, Cell Line, Tumor (PMID 29800641)
- Acetylcysteine inhibits the reaction [longikaurin A results in increased positive regulation of apoptotic process], in Esophagus, Epithelial Cells, Cell Line, Tumor (PMID 28801140)
- Acetylcysteine inhibits the reaction [mancozeb results in increased positive regulation of apoptotic process], in Lymphocytes, Cells, Cultured (PMID 27235710)
- Acetylcysteine inhibits the reaction [Metformin results in increased positive regulation of apoptotic process], in Hep G2 Cells (PMID 33838154)
- Acetylcysteine inhibits the reaction [Methotrexate results in increased positive regulation of apoptotic process], in Bone and Bones, Cell Line, Tumor (PMID 24967384)
- Acetylcysteine inhibits the reaction [N-acetylsphingosine results in increased positive regulation of apoptotic process], in Macrophages, Cells, Cultured (PMID 9535218)
- Acetylcysteine inhibits the reaction [Niclosamide results in increased positive regulation of apoptotic process], in Synovial Membrane, Fibroblasts, Cells, Cultured (PMID 26703449)
- Acetylcysteine inhibits the reaction [ochratoxin A results in increased positive regulation of apoptotic process], in Epithelium (PMID 36058351)
- Acetylcysteine inhibits the reaction [osimertinib results in increased positive regulation of apoptotic process], in Lung, Cell Line, Tumor (PMID 28237877)
- Acetylcysteine inhibits the reaction [[Panobinostat co-treated with Zoledronic Acid] results in increased positive regulation of apoptotic process], in Prostate, Cell Line, Tumor (PMID 24157872)
- Acetylcysteine inhibits the reaction [[Panobinostat co-treated with Zoledronic Acid] results in increased positive regulation of apoptotic process], in Granulocyte Precursor Cells, Cell Line, Tumor (PMID 24157872)
- Acetylcysteine inhibits the reaction [Paraquat results in increased positive regulation of apoptotic process], in A549 Cells (PMID 31381934)
- Acetylcysteine inhibits the reaction [[Pentachlorophenol co-treated with copper-1,10-phenanthroline] results in increased positive regulation of apoptotic process], in Hep G2 Cells (PMID 30590774)
- Acetylcysteine inhibits the reaction [[Pentachlorophenol co-treated with copper-1,10-phenanthroline] results in increased positive regulation of apoptotic process], in Hepatocytes, Cell Line (PMID 30590774)
- Acetylcysteine inhibits the reaction [phenylarsonous acid analog results in increased positive regulation of apoptotic process], in Mammary Glands, Human, Cell Line, Tumor (PMID 25482950)
- Acetylcysteine inhibits the reaction [Phytochemicals results in increased positive regulation of apoptotic process], in HeLa Cells (PMID 25305377)
- Acetylcysteine inhibits the reaction [Potassium Dichromate results in increased positive regulation of apoptotic process], in HaCaT Cells (PMID 37146930)
- Acetylcysteine inhibits the reaction [pterostilbene results in increased positive regulation of apoptotic process], in HeLa Cells (PMID 25341683)
- Acetylcysteine inhibits the reaction [Quercetin results in increased positive regulation of apoptotic process], in MCF-7 Cells (PMID 20083342)
- Acetylcysteine inhibits the reaction [Retinaldehyde results in increased positive regulation of apoptotic process], in Retinal Pigment Epithelium (PMID 25331497)
- Acetylcysteine inhibits the reaction [[sanguinarine results in increased chemical synthesis of Reactive Oxygen Species] which affects positive regulation of apoptotic process], in HCT116 Cells (PMID 23660334)
- Acetylcysteine inhibits the reaction [sodium arsenite affects positive regulation of apoptotic process], in Hepatocytes, Cell Line (PMID 19536524)
- Acetylcysteine inhibits the reaction [sodium arsenite affects positive regulation of apoptotic process], in Kidney Tubules, Proximal, Epithelial Cells, Cell Line (PMID 24961358)
- Acetylcysteine inhibits the reaction [[sulforaphane co-treated with TNFSF10 protein] results in increased positive regulation of apoptotic process], in Urinary Bladder, Cell Line, Tumor (PMID 29792947)
- Acetylcysteine inhibits the reaction [tetrabromobisphenol A results in increased positive regulation of apoptotic process], in Hepatocytes, Cell Line (PMID 30951941)
- Acetylcysteine inhibits the reaction [Thiostrepton affects positive regulation of apoptotic process], in B-Lymphocytes, Cell Line, Tumor (PMID 22321511)
- Acetylcysteine inhibits the reaction [thymoquinone results in increased positive regulation of apoptotic process], in Epidermis, Cell Line, Tumor (PMID 31433961)
- Acetylcysteine inhibits the reaction [tris(1,3-dichloro-2-propyl)phosphate results in increased positive regulation of apoptotic process], in Neural Stem Cells, Cell Line, Tumor (PMID 27816613)
- Acetylcysteine inhibits the reaction [Xylitol results in increased positive regulation of apoptotic process], in Skin, Cell Line, Tumor (PMID 32275922)
- Acetylcysteine promotes the reaction [4-phenylbutyric acid inhibits the reaction [tris(1,3-dichloro-2-propyl)phosphate results in increased positive regulation of apoptotic process]], in Neural Stem Cells, Cell Line, Tumor (PMID 27816613)
- NFE2L2 protein promotes the reaction [Acetylcysteine inhibits the reaction [[sulforaphane co-treated with TNFSF10 protein] results in increased positive regulation of apoptotic process]], in Urinary Bladder, Cell Line, Tumor (PMID 29792947)
- Acetylcysteine inhibits the reaction [Biological Products results in increased positive regulation of autophagosome assembly], in Mammary Glands, Human, Cell Line, Tumor (PMID 28219700)
- Acetylcysteine inhibits the reaction [Cadmium Chloride results in increased positive regulation of autophagosome assembly], in Caco-2 Cells, Autophagosomes (PMID 34580807)
- Acetylcysteine inhibits the reaction [Cadmium Chloride results in increased positive regulation of autophagosome maturation], in A549 Cells (PMID 29179951)
- Acetylcysteine inhibits the reaction [[brazilin results in increased positive regulation of NF-kappaB transcription factor activity] which results in increased positive regulation of autophagy], in Tongue, Epithelial Cells, Cell Line, Tumor (PMID 28063998)
- Acetylcysteine inhibits the reaction [di-2-pyridylketone-4,4-dimethyl-3-thiosemicarbazone results in increased positive regulation of autophagy], in Pancreas, Cell Line, Tumor (PMID 24532803)
- Acetylcysteine inhibits the reaction [osimertinib results in increased positive regulation of autophagy], in Lung, Cell Line, Tumor (PMID 28237877)
- Acetylcysteine inhibits the reaction [sodium arsenite affects positive regulation of autophagy], in Kidney Tubules, Proximal, Epithelial Cells, Cell Line (PMID 24961358)
- Acetylcysteine inhibits the reaction [ochratoxin A results in increased positive regulation of autophagy in response to ER overload], in Epithelium (PMID 36058351)
- Acetylcysteine inhibits the reaction [4-(N-methyl-N-nitrosamino)-1-(3-pyridyl)-1-butanone results in increased positive regulation of canonical Wnt signaling pathway], in Lung, Cell Line, Tumor (PMID 28321046)
- Acetylcysteine inhibits the reaction [[4-(N-methyl-N-nitrosamino)-1-(3-pyridyl)-1-butanone results in increased positive regulation of canonical Wnt signaling pathway] which affects the localization of CTNNB1 protein], in Lung, Cell Line, Tumor (PMID 28321046)
- Acetylcysteine inhibits the reaction [4-cresol sulfate results in increased positive regulation of cell death], in Kidney Tubules, Proximal, Cell Line (PMID 23325087)
- Acetylcysteine inhibits the reaction [[Arsenic Trioxide co-treated with Ascorbic Acid co-treated with Disulfiram] results in increased positive regulation of cell death], in Pancreas, Cell Line, Tumor (PMID 24126434)
- Acetylcysteine inhibits the reaction [bisphenol A results in increased positive regulation of cell death], in Precursor Cells, B-Lymphoid, Cell Line, Tumor (PMID 32023790)
- Acetylcysteine inhibits the reaction [Bortezomib results in increased positive regulation of cell death], in Plasma Cells, Cell Line, Tumor (PMID 23063726)
- Acetylcysteine inhibits the reaction [bufalin results in increased positive regulation of cell death], in Lung, Cell Line, Tumor (PMID 27444971)
- Acetylcysteine inhibits the reaction [camphorquinone results in increased positive regulation of cell death], in Dental Pulp (PMID 26658076)
- Acetylcysteine inhibits the reaction [[Carbamazepine co-treated with Sertraline] results in increased positive regulation of cell death], in Brain, Microvessels, Endothelial Cells, Cells, Cultured (PMID 25656284)
- Acetylcysteine inhibits the reaction [Cobalt analog results in increased positive regulation of cell death], in Prostate, Cell Line, Tumor (PMID 21501578)
- Acetylcysteine inhibits the reaction [cobaltous chloride results in increased positive regulation of cell death], in Retinal Pigment Epithelium, Cell Line (PMID 24386346)
- Acetylcysteine inhibits the reaction [cobaltous chloride results in increased positive regulation of cell death], in Skin, Keratinocytes, Cell Line (PMID 21779360)
- Acetylcysteine inhibits the reaction [cobalt oxide results in increased positive regulation of cell death], in Lymphocytes, Cells, Cultured (PMID 25437709)
- Acetylcysteine inhibits the reaction [CYP3A4 protein promotes the reaction [neferine results in increased positive regulation of cell death]], in Madin Darby Canine Kidney Cells (PMID 25451576)
- Acetylcysteine inhibits the reaction [[Dexamethasone co-treated with Bortezomib] results in increased positive regulation of cell death], in Plasma Cells, Cell Line, Tumor (PMID 23063726)
- Acetylcysteine inhibits the reaction [Dexamethasone results in increased positive regulation of cell death], in Plasma Cells, Cell Line, Tumor (PMID 23063726)
- Acetylcysteine inhibits the reaction [Diquat results in increased positive regulation of cell death], in Neuroepithelial Cells, Cell Line, Tumor (PMID 25693864)
- Acetylcysteine inhibits the reaction [[Docetaxel co-treated with Rosiglitazone] results in increased positive regulation of cell death], in Breast, Cell Line, Tumor (PMID 23964924)
- Acetylcysteine inhibits the reaction [[Doxorubicin co-treated with Rosiglitazone] results in increased positive regulation of cell death], in Breast, Cell Line, Tumor (PMID 23964924)
- Acetylcysteine inhibits the reaction [Dronabinol results in increased positive regulation of cell death], in Trophoblasts, Cells, Cultured (PMID 26070387)
- Acetylcysteine inhibits the reaction [duroquinone results in increased positive regulation of cell death], in Lung, Cell Line, Tumor (PMID 26630137)
- Acetylcysteine inhibits the reaction [Hydrogen Peroxide results in increased positive regulation of cell death], in Neural Stem Cells, Cell Line, Tumor (PMID 19038359)
- Acetylcysteine inhibits the reaction [Hydrogen Peroxide results in increased positive regulation of cell death], in HaCaT Cells (PMID 38848825)
- Acetylcysteine inhibits the reaction [IAPP protein results in increased positive regulation of cell death], in Insulin-Secreting Cells, Cell Line, Tumor (PMID 23793354)
- Acetylcysteine inhibits the reaction [[obatoclax analog co-treated with cupric chloride] results in increased positive regulation of cell death], in Hepatocytes, Cell Line, Tumor (PMID 25598309)
- Acetylcysteine inhibits the reaction [[obatoclax co-treated with cupric chloride] results in increased positive regulation of cell death], in Hepatocytes, Cell Line, Tumor (PMID 25598309)
- Acetylcysteine inhibits the reaction [Organometallic Compounds results in increased positive regulation of cell death], in Prostate, Cell Line, Tumor (PMID 21501578)
- Acetylcysteine inhibits the reaction [Paraquat results in increased positive regulation of cell death], in Lymphocytes (PMID 32527420)
- Acetylcysteine inhibits the reaction [Particulate Matter results in increased positive regulation of cell death], in HaCaT Cells (PMID 38848825)
- Acetylcysteine inhibits the reaction [raspberry ketone results in increased positive regulation of cell death], in Melanocytes, Cells, Cultured (PMID 26867644)
- Acetylcysteine inhibits the reaction [rhododendrol results in increased positive regulation of cell death], in Melanocytes, Cells, Cultured (PMID 26867644)
- Acetylcysteine inhibits the reaction [Silver results in increased positive regulation of cell death], in Lung, Cell Line, Tumor (PMID 23804405)
- Acetylcysteine inhibits the reaction [tris(1,3-dichloro-2-propyl)phosphate results in increased positive regulation of cell death], in Kidney Tubules, Proximal, Cell Line, Transformed (PMID 28959647)
- Acetylcysteine inhibits the reaction [usnic acid results in increased positive regulation of cell death], in Hep G2 Cells (PMID 27369375)
- Acetylcysteine inhibits the reaction [[usnic acid results in increased positive regulation of cell death] which results in decreased abundance of Adenosine Triphosphate], in Hep G2 Cells (PMID 27369375)
- Acetylcysteine promotes the reaction [bisphenol F results in increased positive regulation of cell death], in Precursor Cells, B-Lymphoid, Cell Line, Tumor (PMID 32023790)
- Acetylcysteine promotes the reaction [[Particulate Matter co-treated with Biological Products] affects positive regulation of cell death], in Lung, Epithelial Cells, Cell Line, Tumor (PMID 23454527)
- Acetylcysteine promotes the reaction [[Vehicle Emissions co-treated with Biological Products] affects positive regulation of cell death], in Lung, Epithelial Cells, Cell Line, Tumor (PMID 23454527)
- Acetylcysteine inhibits the reaction [Cadmium Chloride results in increased positive regulation of cell migration], in HT29 Cells (PMID 31120230)
- Acetylcysteine inhibits the reaction [Ascorbic Acid promotes the reaction [Eosine I Bluish results in decreased positive regulation of cell population proliferation]], in HL-60 Cells (PMID 24488945)
- Acetylcysteine inhibits the reaction [Biological Products results in decreased positive regulation of cell population proliferation], in Mammary Glands, Human, Cell Line, Tumor (PMID 28219700)
- Acetylcysteine inhibits the reaction [[CD40LG protein co-treated with IL4 protein] results in increased positive regulation of cell population proliferation], in Lymphoid Progenitor Cells, Tumor Cells, Cultured (PMID 27634759)
- Acetylcysteine inhibits the reaction [Dichlorodiphenyl Dichloroethylene results in increased positive regulation of cell population proliferation], in Hep G2 Cells (PMID 25263748)
